putative selenate reductase
KEGG ortholog K12527
Symbol: ygfK
EC: 1.97.1.9

Reactions catalysed:
- Selenite + H2O + Ferricytochrome c <=> Selenate + Ferrocytochrome c (R07229)

Pathways:
- Selenocompound metabolism (map00450)

Functional classification:
- Enzymes > 1. Oxidoreductases > 1.97  Other oxidoreductases > 1.97.1  Sole sub-subclass for oxidoreductases that do not belong in the other subclasses > 1.97.1.9  selenate reductase (cytochrome c)

Genes in model organisms:
- Escherichia coli K-12 MG1655: ygfK

Cross-references:
- GO: 0033797

References:
- Bebien M et al. Involvement of a putative molybdenum enzyme in the reduction of selenate by Escherichia coli. Microbiology 148:3865-72 (2002) doi:10.1099/00221287-148-12-3865
